Transcription factor: NPM1 (nucleophosmin 1)
Species: Homo sapiens
Database: OmniPath curated transcription factor targets

Targets, with the resources that list them (13):
- ATF5 (activating transcription factor 5): CollecTRI, TRRUST; PMID 22528486
- BRD4 (bromodomain containing 4): CollecTRI, TRRUST; PMID 24220271
- CCND1 (cyclin D1): CollecTRI, TRRUST; PMID 18625744
- CDKN1A (cyclin dependent kinase inhibitor 1A): CollecTRI, TRRUST; PMID 19221506
- DNMT1 (DNA methyltransferase 1): CollecTRI, TRRUST; PMID 19887607
- ELF4 (E74 like ETS transcription factor 4): CollecTRI, TRRUST; PMID 23393136
- FBP1 (fructose-bisphosphatase 1): CollecTRI, SIGNOR; PMID 30616754
- HOXA9 (homeobox A9): CollecTRI, SIGNOR; PMID 30205049
- MDM2 (MDM2 proto-oncogene): TRRUST; PMID 23393136
- PTPN6 (protein tyrosine phosphatase non-receptor type 6): CollecTRI, TRRUST; PMID 16825495
- RPL3 (ribosomal protein L3): CollecTRI, TRRUST; PMID 21705779
- TAF1A (TATA-box binding protein associated factor, RNA polymerase I subunit A): CollecTRI, TRRUST; PMID 17069796
- USP7 (ubiquitin specific peptidase 7): CollecTRI, TRRUST; PMID 23183427
